Data on one enzyme class from the literature (BRENDA)
Reaction: L-glutamine + pyruvate = 2-Oxoglutaramate + L-alanine

Natural substrates and products:
- L-glutamine + alpha-keto acid -> alpha-ketoglutarate + amino acid; Rattus norvegicus, Rattus norvegicus Sprague-Dawley [Cooper 1972, Cooper 1974]
- L-glutamine + phenylpyruvate -> 2-oxoglutaramate + L-phenylalanine; Mus musculus [Yang 2016]
- L-glutamine + pyruvate -> 2-oxoglutaramate + L-alanine; Rattus norvegicus [Cooper 1972]
- selenomethionine + phenylpyruvate -> 2-oxo-gamma-methylselenobutyrate + L-phenylalanine; Mus musculus [Yang 2016]

Substrates and products:
- recombinant mouse KAT3/GTL selectively metabolizes selenomethionine to 2-oxo-gamma-methylselenobutyrate, KAT3/GTLis more efficient in transamination of both than is KAT1/GTK; Mus musculus [Yang 2016]
- 2-oxoglutaramate + glycine -> L-glutamine + glyoxylate (poor substrate); Rattus norvegicus [Cooper 1972]
- 2-oxoglutaramate + L-alanine -> L-glutamine + pyruvate (poor substrate); Rattus norvegicus [Cooper 1972]
- 2-oxoglutaramate + L-asparagine -> L-glutamine + 2-oxosuccinamate (poor substrate); Rattus norvegicus [Cooper 1972]
- 2-oxoglutaramate + L-cysteine -> L-glutamine + 3-mercapto-2-oxopropanoate (poor substrate); Rattus norvegicus [Cooper 1972]
- 2-oxoglutaramate + L-ethionine -> L-glutamine + 4-ethylsulfanyl-2-oxobutanoate; Rattus norvegicus [Cooper 1972]
- 2-oxoglutaramate + L-glutamic acid 4-benzylester -> L-glutamine + 2-oxopentane-1,5-dioic acid benzyl ester (poor substrate); Rattus norvegicus [Cooper 1972]
- 2-oxoglutaramate + L-homoserine -> L-glutamine + 4-hydroxy-2-oxobutanoate; Rattus norvegicus [Cooper 1972]
- 2-oxoglutaramate + L-methionine (SR)-sulfoxide -> L-glutamine + 4-methylsulfinyl-2-oxobutanoate; Rattus norvegicus [Cooper 1972]
- 2-oxoglutaramate + L-methionine -> L-glutamine + 4-methylsulfanyl-2-oxobutanoate; Rattus norvegicus [Cooper 1974]
- 2-oxoglutaramate + L-methionine -> L-glutamine + 4-methylsulfanyl-2-oxobutanoate (best amino group donor); Rattus norvegicus [Cooper 1972]
- 2-oxoglutaramate + L-methionine sulfone -> L-glutamine + 4-methylsulfonyl-2-oxobutanoate; Rattus norvegicus [Cooper 1972]
- 2-oxoglutaramate + L-phenylalanine -> L-glutamine + phenylpyruvate (poor substrate); Rattus norvegicus [Cooper 1972]
- 2-oxoglutaramate + L-serine -> L-glutamine + 3-hydroxy-2-oxopropanoate (poor substrate); Rattus norvegicus [Cooper 1972]
- gamma-glutamylhydrazone of glyoxylate + glyoxylate -> glycine + ?; Rattus norvegicus [Cooper 1973b]
- gamma-glutamylhydrazones of 2-oxo acid -> L-amino acid + 2-hydroxy-tetrahydro-6-pyridazinone-3-carboxylic acid; Rattus norvegicus [Cooper 1974]
- gamma-glutamylhydrazones of 2-oxo acid -> L-amino acid + 2-hydroxy-tetrahydro-6-pyridazinone-3-carboxylic acid (gamma-glutamylhydrazones of 4-ethylsulfanyl-2-oxobutanoate, glyoxylate, 2-oxoisovalerate, transfers the 2-amino group of the glutamyl moiety to the oxo acid moiety, the reaction rates are higher than those of the corresponding glutamine alpha-keto acid transaminations); Rattus norvegicus [Cooper 1973b]
- glyoxylate + 4-glutamylmethylamide -> glycine + ?; Rattus norvegicus [Cooper 1972, Cooper 1974]
- glyoxylate + DL-homocysteine -> glycine + 2-oxo-4-thiobutanoate (poor substrate); Rattus norvegicus [Cooper 1972]
- glyoxylate + glutamic acid 4-methyl ester -> glycine + 2-oxoglutarate 4-methyl ester; Rattus norvegicus [Cooper 1972, Cooper 1974]
- glyoxylate + L-2-amino-4-oxo-5-chloropentanoic acid -> glycine + 5-chloro-2,4-dioxopentanoate (poor substrate); Rattus norvegicus [Cooper 1972]
- glyoxylate + L-alanine -> glycine + pyruvate (poor substrate); Rattus norvegicus [Cooper 1972]
- glyoxylate + L-asparagine -> glycine + 2-oxosuccinamate (poor substrate); Rattus norvegicus [Cooper 1972]
- glyoxylate + L-cysteine -> glycine + 3-mercapto-2-oxopropanoate; Rattus norvegicus [Cooper 1974]
- glyoxylate + L-cysteine -> glycine + 3-mercapto-2-oxopropanoate (poor substrate); Rattus norvegicus [Cooper 1972]
- glyoxylate + L-ethionine -> glycine + 4-ethylsulfanyl-2-oxobutanoate; Rattus norvegicus, Rattus norvegicus Sprague-Dawley [Cooper 1972, Cooper 1974]
- glyoxylate + L-glutamine -> glycine + 2-oxoglutaramate; Rattus norvegicus, Rattus norvegicus Sprague-Dawley [Cooper 1972, Cooper 1973b, Cooper 1974]
- glyoxylate + L-glutamine -> glycine + 2-oxoglutaramate (best substrate); Rattus norvegicus [Cooper 1985]
- glyoxylate + L-glutamine -> glycine + 2-oxoglutaramate (product: 2-oxoglutaramate cyclizes spontaneously to form 2-pyrrolidone-5-hydroxy-5-carboxylate); Rattus norvegicus [Cooper 1973a]
- glyoxylate + L-homoserine -> glycine + 4-hydroxy-2-oxobutanoate; Rattus norvegicus [Cooper 1974]
- glyoxylate + L-homoserine -> glycine + 4-hydroxy-2-oxobutanoate (poor substrate); Rattus norvegicus [Cooper 1972]
- glyoxylate + L-methionine (SR)-sulfoxide -> glycine + ?; Rattus norvegicus, Rattus norvegicus Sprague-Dawley [Cooper 1972, Cooper 1974]
- glyoxylate + L-methionine -> glycine + 4-methylsulfanyl-2-oxobutanoate; Rattus norvegicus, Rattus norvegicus Sprague-Dawley [Cooper 1985, Cooper 1972, Cooper 1974]
- glyoxylate + L-methionine sulfone -> glycine + 4-methylsulfonyl-2-oxobutanoate; Rattus norvegicus [Cooper 1972, Cooper 1974]
- glyoxylate + L-phenylalanine -> glycine + phenylpyruvate; Rattus norvegicus [Cooper 1974]
- glyoxylate + L-phenylalanine -> glycine + phenylpyruvate (poor substrate); Rattus norvegicus [Cooper 1972]
- glyoxylate + L-serine -> glycine + 3-hydroxy-2-oxopropanoate (poor substrate); Rattus norvegicus [Cooper 1972]
- glyoxylate + S-methyl-L-cysteine -> glycine + 3-methylsulfanyl-2-oxopropanoate; Rattus norvegicus [Cooper 1974]
- glyoxylate + S-methyl-L-cysteine -> glycine + 3-methylsulfanyl-2-oxopropanoate (poor substrate); Rattus norvegicus [Cooper 1972]
- L-albizziin + glyoxylate -> glycine + 2-imidazolidone-5-hydroxy-5-carboxylic acid (S-carbamoyl-L-cysteine or O-carbamoyl-L-serine can replace albizziin); Rattus norvegicus [Cooper 1973a]
- L-albizziin + glyoxylate -> glycine + 2-imidazolidone-5-hydroxy-5-carboxylic acid (product: undergoes non-enzymatic dehydration to 2-imidazolinone-5-carboxylate); Rattus norvegicus [Cooper 1973b]
- L-glutamine + 2-oxoglutaramate -> 2-oxoglutaramate + L-glutamine; Rattus norvegicus [Cooper 1985, Cooper 1972]
- L-glutamine + 3-hydroxypyruvate -> 2-oxoglutaramate + L-serine; Rattus norvegicus [Cooper 1972]
- L-glutamine + 3-mercaptopyruvate -> 2-oxoglutaramate + L-cysteine; Rattus norvegicus [Cooper 1985, Cooper 1972]
- L-glutamine + 4-methylsulfanyl-2-oxobutanoate -> 2-oxoglutaramate + L-methionine; Rattus norvegicus [Cooper 1972]
- L-glutamine + alpha-keto acid -> alpha-ketoglutarate + amino acid; Rattus norvegicus, Rhizobium etli [Cooper 1973a, Duran 1995]
- L-glutamine + indol-3-pyruvate -> 2-oxoglutaramate + ?; Mus musculus [Yang 2016]
- L-glutamine + oxaloacetate -> 2-oxoglutaramate + L-aspartate; Mus musculus [Yang 2016]
- L-phenylalanine + 4-methylthio-2-oxobutanoate -> phenylpyruvate + 2-amino-4-methylthiobutanoate; Rattus norvegicus [Mosca 2003]
- pyruvate + L-4-glutamylmethylamide -> L-alanine + ?; Rattus norvegicus [Cooper 1972]
- pyruvate + L-glutamine -> L-alanine + 2-oxoglutaramate; Rattus norvegicus [Cooper 1974]
- pyruvate + L-glutamine -> L-alanine + 2-oxoglutaramate (L-glutamine cannot be replaced by glycine); Rattus norvegicus [Cooper 1972]
- pyruvate + L-glutamine -> L-alanine + 2-oxoglutaramate (pyruvate cannot be replaced by its hydrazone, oxime or semicarbazone derivatives); Rattus norvegicus [Cooper 1973b]
- pyruvate + L-methionine (SR)-sulfoxide -> L-alanine + 4-methylsulfinyl-2-oxobutanoate (poor substrate); Rattus norvegicus [Cooper 1972]
- pyruvate + L-methionine -> L-alanine + 4-methylsulfanyl-2-oxobutanoate (poor substrate); Rattus norvegicus [Cooper 1972]
- pyruvate + L-methionine sulfone -> L-alanine + 4-methylsulfonyl-2-oxobutanoate (poor substrate); Rattus norvegicus [Cooper 1972]
- pyruvate + L-phenylalanine -> L-alanine + phenylpyruvate; Rattus norvegicus [Cooper 1972, Cooper 1973b, Cooper 1974]
- S-(3-aminopropyl)cysteine + pyruvate -> S-(3-aminopropyl)thiopyruvic acid + amino acid; Bos taurus [Coccia 1992]
- selenium-(3-aminopropyl)selenocysteine + pyruvate -> selenium-(3-aminopropyl)selenopyruvic acid + amino acid; Bos taurus [Coccia 1992]

Cofactors:
- pyridoxal 5'-phosphate; Mus musculus [Yang 2016]

Inhibitors (-):
- 2-oxoisopentanoate (transamination between glutamine and glyoxylate); Rattus norvegicus [Cooper 1973b]
- 3-Mercaptopyruvate; Rattus norvegicus [Cooper 1972]
- 4-methylsulfanyl-2-oxobutanoate; Rattus norvegicus [Cooper 1972]
- Aminoxyacetate (soluble fraction); Rattus norvegicus [Cooper 1985]
- carbonyl reagents; Rattus norvegicus [Cooper 1972]
- cycloserine (soluble fraction); Rattus norvegicus [Cooper 1985]
- glyoxylate (at high concentration, transamination between albizziin and glyoxylate); Rattus norvegicus [Cooper 1973b]
- hydroxylamine; Rattus norvegicus [Cooper 1972]
- hydroxylamine (soluble fraction); Rattus norvegicus [Cooper 1985]
- Isonicotinic acid hydrazide; Rattus norvegicus [Cooper 1972]
- L-gamma-glutamylhydrazide (with gamma-glutamylhydrazone of glyoxylate as substrate, weak); Rattus norvegicus [Cooper 1973b]
- L-glutamine (with gamma-glutamylhydrazone of glyoxylate as substrate); Rattus norvegicus [Cooper 1973b]
- methionine (57% inhibition at 5 mM, competitive inhibition); Mus musculus [Yang 2016]
- Sodium borohydride; Rattus norvegicus [Cooper 1972]

KM:
- 0.7 mM for L-glutamine (recombinant enzyme, pH 9.0, 38°C); Mus musculus [Yang 2016]
- 1.9 mM for L-methionine (pH 8.4, 37ºC); Rattus norvegicus [Cooper 1972]
- 10.5 mM for pyruvate (pH 8.4, 37ºC); Rattus norvegicus [Cooper 1972]
- 2 mM for L-glutamine (pH 8.4, 37ºC); Rattus norvegicus [Cooper 1972]
- 2 mM for L-methionine (SR)-sulfoxide (pH 8.4, 37ºC); Rattus norvegicus [Cooper 1972]
- 23 mM for gamma-glutamylhydrazone of glyoxylate (pH 8.4, 37ºC); Rattus norvegicus [Cooper 1973b]
- 3.2 mM for 4-methylsulfanyl-2-oxobutanoate (pH 8.4, 37ºC); Rattus norvegicus [Cooper 1972]
- 4.4 mM for L-glutamic acid gamma-methylester (pH 8.4, 37ºC); Rattus norvegicus [Cooper 1972]
- 4.8 mM for 3-Mercaptopyruvate (pH 8.4, 37ºC); Rattus norvegicus [Cooper 1972]
- 50 mM for 2-Oxoglutaramate (pH 8.4, 37ºC); Rattus norvegicus [Cooper 1972]
- 6 mM for L-glutamine (pH 8.4, 37ºC); Rattus norvegicus [Cooper 1973b]
- 8 mM for 3-hydroxypyruvate (pH 8.4, 37ºC); Rattus norvegicus [Cooper 1972]
- 8 mM for glyoxylate (pH 8.4, 37ºC); Rattus norvegicus [Cooper 1972]

kcat:
- 2.67 s-1 for L-glutamine (recombinant enzyme, pH 9.0, 38°C); Mus musculus [Yang 2016]

kcat/KM:
- 3.81 mM-1 s-1 for L-glutamine (recombinant enzyme, pH 9.0, 38°C); Mus musculus [Yang 2016]

Specific activity:
- 0.013 µmol/min/mg; Rhizobium etli [Duran 1995]
- 0.017 µmol/min/mg; Rattus norvegicus [Cooper 1973a]
- 0.113 µmol/min/mg (mitochondrion); Rattus norvegicus [Cooper 1985]
- 0.467 µmol/min/mg; Rattus norvegicus [Cooper 1974]
- 5 µmol/min/mg; Rattus norvegicus [Cooper 1972]
- 5 µmol/min/mg (soluble fraction); Rattus norvegicus [Cooper 1985]

Function:
- the enzyme is a key enzyme for studying the nephrotoxic mechanism of some xenobiotics and the formation of chemopreventive compounds in the mouse kidney; Mus musculus [Yang 2016]
- evolution (kynurenine aminotransferase 3 (KAT3, EC 2.6.1.7) catalyzes the transamination of kynurenine to kynurenic acid, and is identical to cysteine conjugate beta-lyase 2 (CCBL2, EC 4.4.1.13) and glutamine transaminase L (GTL, EC 2.6.1.64)); Mus musculus [Yang 2016]

Localisation:
- cytosol; Rattus norvegicus [Mosca 2003, Cooper 1985, Cooper 1974]
- mitochondrion; Rattus norvegicus [Mosca 2003, Cooper 1985]

Source tissue:
- most isoforms are ubiquitously expressed; Rattus norvegicus [Mosca 2003]
- tissue localizations of KAT3/GTL/CCBL2, real-time RT-PCR enzyme expression analysis in tissues of female and male animals, overview. The enzyme is present in both liver and kidney of the mouse, but is much more abundant in the kidney than in the liver; Mus musculus [Yang 2016]
- kidney; Mus musculus [Yang 2016]
- kidney (isoform +14KATI); Rattus norvegicus [Mosca 2003]
- liver; Rattus norvegicus, Bos taurus, Mus musculus [Cooper 1973a, Cooper 1985, Cooper 1972, Cooper 1973b, Cooper 1974, Coccia 1992, Yang 2016]

Subunits:
- x * 44000, SDS-PAGE; Rattus norvegicus [Mosca 2003]

Molecular weight:
- 110000 Da; Rattus norvegicus [Cooper 1985]
- 110000 Da (PAGE); Rattus norvegicus [Cooper 1972]
- 44000 Da (x * 44000, SDS-PAGE); Rattus norvegicus [Mosca 2003]

pH optimum:
- 8.2-8.5; Rattus norvegicus [Cooper 1972]
- 9 (assay at); Mus musculus [Yang 2016]

pH range:
- 7.6-8.8 (about half-maximum activity at pH 7.6 and about 90% of maximum activity at pH 8.8); Rattus norvegicus [Cooper 1972]

Temperature optimum:
- 37 °C (assay at); Rattus norvegicus [Cooper 1973a, Cooper 1985, Cooper 1972, Cooper 1973b, Cooper 1974]
- 38 °C (assay at); Mus musculus [Yang 2016]

Thermal stability:
- 60 °C (in crude extract inactivation within 10 min, in the presence of pyruvate, glyoxylate or phenylpyruvate 1 h stability, 25% loss of activity within 3 h); Rattus norvegicus [Cooper 1972]

Stability:
- 2-mercaptoethanol and alpha-keto acids stabilize; Rattus norvegicus [Cooper 1972]

Storage:
- -20°C, in 30-50 mM potassium phosphate buffer, pH 7.2, 1 mM 2-mercaptoethanol, at least 7 weeks; Rattus norvegicus [Cooper 1972]
- 0-5°C, in 30-50 mM potassium phosphate buffer, pH 7.2, 1 mM 2-mercaptoethanol, little or no loss of activity for 1-2 weeks, in the absence of mercaptoethanol inactivation within 1-2 days; Rattus norvegicus [Cooper 1972]
- 24-26°C, 20% loss of activity of purified enzyme in 3 days; Rattus norvegicus [Cooper 1972]
- 4ºC, 10 mM potassium phosphate, pH 7.2, 10% glycerol, 1 mM 2-mercaptoethanol, 0.01 mM pyridoxal 5'-phosphate, 3 months; Rattus norvegicus [Cooper 1985, Cooper 1972]

Cloning:
- 4 cDNAs with different 5-untranslated regions; Rattus norvegicus [Mosca 2003]
- recombinant His-tagged enzyme expression in Escherichia coli, enzyme expression analysis by realtime RT-PCR; Mus musculus [Yang 2016]

Purification:
- ammonium sulfate fractionation , DE-52 chromatography; Rattus norvegicus [Cooper 1972]
- DE-52 chromatography, hydroxyapatite chromatography; Rattus norvegicus [Cooper 1974]
- DE-52 chromatography, hydroxyapatite chromatography for soluble fraction, DE-52 chromatography for mitochondrial fraction; Rattus norvegicus [Cooper 1985]
- recombinant His-tagged enzyme from Escherichia coli by nickel affinity purification, two different steps of anion exchange chromatography, and gel filtration; Mus musculus [Yang 2016]

Application:
- analysis (the enzyme is a key enzyme for studying the nephrotoxic mechanism of some xenobiotics and the formation of chemopreventive compounds in the mouse kidney); Mus musculus [Yang 2016]

Enzyme: EC 2.6.1.15: glutamine-pyruvate transaminase.
Class: Transferases > Transferring nitrogenous groups > Transaminases
Synonyms: aminotransferase, glutamine-keto acid, gamma-glutaminyltransferase, glutaminase II, glutamine transaminase, glutamine transaminase L, glutamine-alpha-keto acid transamidase, glutamine-alpha-keto acid transaminase, glutamine-keto acid aminotransferase, glutamine-oxo acid aminotransferase, glutamine-oxo-acid transaminase, KATI
BRENDA pathways: glutamate and glutamine metabolism; glycine metabolism; methionine metabolism; phenylalanine metabolism
KEGG pathways: Alanine, aspartate and glutamate metabolism; Biosynthesis of secondary metabolites; Glycine, serine and threonine metabolism; Glyoxylate and dicarboxylate metabolism; Methane metabolism; Microbial metabolism in diverse environments; Phenylalanine metabolism; Phenylalanine, tyrosine and tryptophan biosynthesis; Tropane, piperidine and pyridine alkaloid biosynthesis
MetaCyc pathways: L-homophenylalanine biosynthesis; L-methionine degradation III; L-phenylalanine degradation III; L-serine biosynthesis II; S-methyl-5-thio-alpha-D-ribose 1-phosphate degradation I; formaldehyde assimilation I (serine pathway); glycine biosynthesis III; photorespiration I; photorespiration II; photorespiration III
Protein:
- Rattus norvegicus, Bos taurus, Rhizobium etli [Cooper 1973a, Cooper 1973b, Coccia 1992, Duran 1995]
- bifunctional kynurenine aminotransferase/glutamine transaminase, 4 isoforms, expression in COS1-cells; Rattus norvegicus [Mosca 2003]
- male Sprague-Dawley; Rattus norvegicus [Cooper 1985, Cooper 1972, Cooper 1974]
- Kyat3 (Q71RI9); Mus musculus [Yang 2016]
Names used:
- see also EC 2.6.1.7 and EC 4.4.1.13; Mus musculus [Yang 2016]
- glutamine transaminase; Mus musculus [Yang 2016]
- glutamine transaminase L; Mus musculus [Yang 2016]
- GTL; Mus musculus [Yang 2016]
- KAT3/GTL/CCBL2; Mus musculus [Yang 2016]
- KATI; Rattus norvegicus [Mosca 2003]

References:
[Cooper 1973a] Cooper, A.J.L.; Meister, A. Action of liver glutamine transaminase and L-amino acid oxidase on several glutamine analogs. Preparation and properties of the 4-S, O, and NH analogs of alpha-ketoglutaramic acid (1973), J. Biol. Chem., 248, 8499-8505.
[Mosca 2003] Mosca, M.; Croci, C.; Mostardini, M.; Breton, J.; Malyszko, J.; Avanzi, N.; Toma, S.; Benatti, L.; Gatti, S. Tissue expression and translational control of rat kynurenine aminotransferase/glutamine transaminase K mRNAs (2003), Biochim. Biophys. Acta, 1628, 1-10.
[Cooper 1985] Cooper, A.J.L.; Meister, A. Glutamine transaminase L from rat liver (1985), Methods Enzymol., 113, 338-343.
[Cooper 1972] Cooper, A.J.L.; Meister, A. Isolation and properties of highly purified glutamine transaminase (1972), Biochemistry, 11, 661-671.
[Cooper 1973b] Cooper, A.J.L.; Meister, A. Activity of liver glutamine transaminase toward L-gamma-glutamyl hydrazones of alpha-keto acids (1973), J. Biol. Chem., 248, 8489-8498.
[Cooper 1974] Cooper, A.J.L.; Meister, A. Isolation and properties of a new glutamine transaminase form rat kidney (1974), J. Biol. Chem., 249, 2554-2561.
[Coccia 1992] Coccia, R.; Foppoli, C.; Blarzino, C.; De Marco, C.; Pensa, B. Transamination of some sulphur- or selenium-containing amino acids by bovine liver glutamine transaminase (1992), Physiol. Chem. Phys. Med. NMR, 24, 313-321.
[Duran 1995] Duran, S.; Calderon, J. Role of the glutamine transaminase-omega-amidase pathway and glutaminase in glutamine degradation in Rhizobium etli (1995), Microbiology, 141, 589-595.
[Yang 2016] Yang, C.; Zhang, L.; Han, Q.; Liao, C.; Lan, J.; Ding, H.; Zhou, H.; Diao, X.; Li, J. Kynurenine aminotransferase 3/glutamine transaminase L/cysteine conjugate beta-lyase 2 is a major glutamine transaminase in the mouse kidney (2016), Biochem. Biophys. Rep., 8, 234-241 .